A biochemical reaction

## Equation
Luteothin + 4 Reduced ferredoxin + 2 Oxygen + 4 H+ <=> Aureothin + 4 Oxidized ferredoxin + 3 H2O

## Compounds
- H2O (C00001, H2O)
- Oxygen (C00007, O2)
- H+ (C00080, H)
- Reduced ferredoxin (C00138)
- Oxidized ferredoxin (C00139)
- Aureothin (C15689, C22H23NO6)
- Luteothin (C22079, C22H25NO5)

Name of this reaction: luteothin,ferredoxin:oxygen oxidoreductase (aureothin-forming)
KEGG reaction R12324

## Enzymes
- luteothin monooxygenase (EC 1.14.15.37)

## Comment
- two-step reaction (see R12325+R12326)
